MNXR132899: medium-chain acyl-CoA dehydrogenase

Reaction: Ferricenium hexafluorophosphate (MNXM162427) + [4-(Dimethylamino)phenyl]propionyl-CoA (MNXM166735) = Ferrocenium hexafluorophosphate (MNXM162428) + 4-(Dimethylamino)cinnamoyl-CoA (MNXM166297)
Not balanced or not checked.
Compounds:
- Ferricenium hexafluorophosphate (MNXM162427; sabiorkM:20753), C10H10Fe, charge 1, SMILES C1=C[CH-]C=C1.C1=C[CH-]C=C1.[Fe+3]
- [4-(Dimethylamino)phenyl]propionyl-CoA (MNXM166735; sabiorkM:18761)
- Ferrocenium hexafluorophosphate (MNXM162428; sabiorkM:20754)
- 4-(Dimethylamino)cinnamoyl-CoA (MNXM166297; sabiorkM:20740)
EC numbers: 1.3.8.7 (medium-chain acyl-CoA dehydrogenase)

The same reaction in each source database:
- SABIO-RK 6719: [4-(Dimethylamino)phenyl]propionyl-CoA + Ferricenium hexafluorophosphate = 4-(Dimethylamino)cinnamoyl-CoA + Ferrocenium hexafluorophosphate
